# C1b-C1x:O2b+*-*+C1y:C2b-C1y; C1b-C2x:*-*:C1b+C2c-C1x+C2y; C2b-C1y:*-C1x:C1b+C2c-C1x+C1z; C2b-C1y:*-C1z:C1b+C2c-C1x+C2y; C2c-C1z:*-C1y:C1a+C1b+C2b-C1a+C1b+C1y
KEGG reaction class RC02577 (atom-type changes at the reaction centre, the different atoms and the matched atoms)

Substrate-product pairs:
  trans,trans-Farnesyl diphosphate / (-)-exo-alpha-Bergamotene
  (-)-endo-alpha-Bergamotene / 2-cis,6-cis-Farnesyl diphosphate

Reactions:
  2-cis,6-cis-Farnesyl diphosphate <=> (-)-endo-alpha-Bergamotene + Diphosphate (R09607)
  trans,trans-Farnesyl diphosphate <=> (-)-exo-alpha-Bergamotene + Diphosphate (R10732)
